MNXR205440: reaction in the MetaNetX namespace

Reaction: (S)-carnitine [side 1] + (11Z,14Z)-eicosadienoylcarnitine [side 2] = (S)-carnitine [side 2] + (11Z,14Z)-eicosadienoylcarnitine [side 1]
Mass and charge balanced. Transport between compartments.

The same reaction in each source database:
- VMH HMR_2769: L-Carnitine [cytosol] + 11Z,14Z-Eicosadienoylcarnitine [mitochondrion] => L-Carnitine [mitochondrion] + 11Z,14Z-Eicosadienoylcarnitine [cytosol]
- VMH HMR_2900: L-Carnitine [cytosol] + 11Z,14Z-Eicosadienoylcarnitine [endoplasmic reticulum] => L-Carnitine [endoplasmic reticulum] + 11Z,14Z-Eicosadienoylcarnitine [cytosol]
